Text mining of the figure suggests these Homo sapiens genes: GRK2, RHOA, GSK3B

Caption: Signaling pathways coupled to the M1 mAChR. Upon activation, the M1 mAChR principally couples to Gαq proteins to activate phospholipase C (PLC) enzymes to catalyze the membrane lipid substrate, phosphatidyl inositol 4,5-bisphosphate (PIP2) into inositol trisphophate (IP3) and diacylglycerol (DAG). DAG activates protein kinase C (PKC), which is anchored to the M1 mAChR via a direct interaction with the scaffold protein, A-kinase anchoring protein (AKAP)-79. This AKAP-PKC complex activates the potassium M-channel (Kv7/KCNQ), permitting the influx of potassium (K+) into neurons to regulate neuronal excitability. IP3 activates the IP3 receptor (IP3R) on the sarcoplasmic reticulum, releasing calcium (Ca2+) from the intracellular stores to the cytosol. Ca2+ activates intracellular signaling proteins, such as calcineurin, which can in turn activate some adenylate cyclase (AC) isoforms. PKC activates phospholipase A (PLA)2, which increases cytosolic arachidonic acid (AA), releasing amyloid precursor proteins (APP) and driving the formation of toxic amyloid-β (Aβ) plaques in Alzheimer's disease. The M1 mAChR also couples to Gαs and Gαi/o proteins, which can directly activate or inhibit AC, respectively. Activated AC converts cytosolic adenosine triphosphate (ATP) to the second messenger, cyclic adenosine monophosphate (cAMP). cAMP can in turn, activate signaling proteins such as protein kinase A (PKA) or exchange protein directly activated by cAMP (EPAC). PKA phosphorylates and activates cAMP response element binding protein (CREB), which increases gene transcription from cAMP response elements (CRE). Genes with CRE promoter regions are linked to improved cognition. The M1 mAChR couples to Gα12/13 proteins, which activate Ras homolog family member A (RhoA), Rho guanine nucleotide exchange factor 1 (p115RhoGEF), resulting in cytoskeletal rearrangements and neurite outgrowth retraction. Phospholipase D (PLD) is activated by either Gα12/13 proteins or the small GTPase adenosine diphosphate-ribosylation factor (ARF) proteins, to induce long-term depression. The Gβγ-subunits are also linked to signal transduction, through activation of phosphoinosotide 3-kinase (PI3K) and protein kinase B (Akt). Akt activates extracellular signal-regulated kinase (ERK) 1/2 which is linked to decreases in Aβ levels and decreases in Tau protein phosphorylation. Akt inhibits the activity of glycogen synthase kinase (GSK) 3β, a kinase that is associated with increases in Aβ and Tau hyperphosphorylation in Alzheimer's disease. M1 mAChR signaling is regulated by phosphorylation of the receptor at serine and threonine residues located in intracellular loops and carboxy-terminal tail, by kinases including GRK2. GRK2 phophorylation promotes the recruitment of β-arrestin scaffold proteins that promote M1 mAChR internalisation via clathrin-coated pits through interactions with the adaptor complex, AP2 protein, clathrin and dynamin. Additional M1 mAChR internalization may occur via recruitment of caveolins, through clathrin-independent pathways. Recruitment of scaffold proteins such as, β-arrestin and 14-3-3 are also linked to ERK1/2 activation and increases in transcription from CRE elements. Dashed arrows indicate pathways requiring further work to characterise the signaling proteins involved in the pathway. Solid arrows represent experimentally determined interactions. Proteins that are disrupted in Alzheimer's disease are colored in purple, those disrupted in schizophrenia are colored in blue and those disrupted in both diseases are colored in green.
Paper: Fine Tuning Muscarinic Acetylcholine Receptor Signaling Through Allostery and Bias. Emma T. van der Westhuizen, et al. Front Pharmacol. 2020;11:606656. PMC7878563, FIGURE 5
Pathway figure: Signaling pathways coupled to the M1 mAChR
